# SNARE complex (Stx1a, Snap25, Vamp2)

Organism: Rattus norvegicus
Source: CORUM
Purification: affinity chromatography technologies
Reference: PMID 9671503

SNARE (N-ethylmaleimide-sensitive factor attachment protein receptor) complexes are responsible for membrane fusion in the secretory pathway. A minimal core of the synaptic SNARE complex sufficient for reversible assembly, one of the key steps in mediating exocytosis of synaptic vesicles.

Subunits (3):
- Snap25 (synaptosome associated protein 25): Synaptosomal-associated protein 25
- Stx1a (syntaxin 1A): Syntaxin-1A
- Vamp2 (vesicle-associated membrane protein 2): Vesicle-associated membrane protein 2

Functions: vesicle fusion; synaptic vesicle transport; synaptic vesicle exocytosis
